OptFlux repository model iLB1027: Transport, Mitochondrial
Organism: an organism that the file does not name
8 reactions.
The model file names no subsystems; reactions are grouped by the subsystem or pathway that their identifiers have in BiGG, VMH, KEGG or MetaCyc, so a group may be only a fragment of its pathway.

- L-Carnitine [mitochondrion] + (9Z)-hexadecenoyl-l-carnitine [cytoplasm] → (9Z)-hexadecenoyl-l-carnitine [mitochondrion] + L-Carnitine [cytoplasm]. (9Z)-hexadecenoyl-l-carnitine:carnitine antiport (Cytosol to mitochondira), no gene assigned.
- Agmatine [cytoplasm] → Agmatine [mitochondrion]. Agmatine transport from cytosol to the mitochondria, no gene assigned.
- L-Carnitine [mitochondrion] + Octadecanoyl-L-carnitine [cytoplasm] → Octadecanoyl-L-carnitine [mitochondrion] + L-Carnitine [cytoplasm]. octadecanoyl-l-carnitine:carnitine antiport (Cytosol to mitochondira), no gene assigned.
- (9Z)-octadecenoyl-l-carnitine [cytoplasm] + L-Carnitine [mitochondrion] → (9Z)-octadecenoyl-l-carnitine [mitochondrion] + L-Carnitine [cytoplasm]. (9Z)-octadecenoyl-l-carnitine:carnitine antiport (Cytosol to mitochondira), no gene assigned.
- (9Z,12Z)-octadecadienoyl-l-carnitine [cytoplasm] + L-Carnitine [mitochondrion] → (9Z,12Z)-octadecadienoyl-l-carnitine [mitochondrion] + L-Carnitine [cytoplasm]. (9Z,12Z)-octadecadienoyl-l-carnitine:carnitine antiport (Cytosol to mitochondira), no gene assigned.
- L-Carnitine [mitochondrion] + (6Z,9Z,12Z)-octadecatrienoyl-l-carnitine [cytoplasm] → (6Z,9Z,12Z)-octadecatrienoyl-l-carnitine [mitochondrion] + L-Carnitine [cytoplasm]. (6Z,9Z,12Z)-octadecatrienoyl-l-carnitine:carnitine antiport (Cytosol to mitochondira), no gene assigned.
- L-palmitoylcarnitine [cytoplasm] + L-Carnitine [mitochondrion] → L-palmitoylcarnitine [mitochondrion] + L-Carnitine [cytoplasm]. hexadecanoyl-l-carnitine:carnitine antiport (Cytosol to mitochondira), no gene assigned.
- L-Carnitine [mitochondrion] + Tetradecanoyl-L-carnitine [cytoplasm] → Tetradecanoyl-L-carnitine [mitochondrion] + L-Carnitine [cytoplasm]. tetradecanoyl-l-carnitine:carnitine antiport (Cytosol to mitochondira), no gene assigned.